Candidate Homo sapiens genes, from OCR of the figure and alias matching: GZMB, OMA1, HSPA9, VDAC1, BNIP3L, BNIP3

Caption: Mechanism diagram. In GBM, the expression of OMA1 was increased, which inhibited the formation of IP3R/HSPA9/VDAC1 complex by competitively binding with IP3R to HSPA9, resulting in the blockage of mitochondrial TCA cycle. The impaired mitochondrial function will promote mitophagy, thereby increasing the release of mitochondrial DNA, activating the cGAS–STING signaling pathway, and promoting the expression of PD-L1. PD-L1 is recognized by PD-1 of CD8+ T cells and plays a role in immune escape. GBM, glioblastoma; PD-L1, programmed death receptor 1 ligand.
Paper: OMA1 competitively binds to HSPA9 to promote mitophagy and activate the cGAS–STING pathway to mediate GBM immune escape. Wen de Zhu, et al. J Immunother Cancer. 2024;12(4):e008718. PMC11015223, F9
Pathway figure: OMA1 competitively binds to HSPA9 to promote mitophagy and activate the cGAS–STING pathway to mediate GBM immune escape
